Guanine26-Guanine27-in-tRNAs (cpd27199) in ModelSEED biochemistry

formula C20H22N10O18P3R2, charge -3; SMILES *OP(=O)([O-])OC[C@H]1O[C@@H](n2cnc3c(=O)[nH]c(N)nc32)[C@H](O)[C@@H]1OP(=O)([O-])OC[C@H]1O[C@@H](n2cnc3c(=O)[nH]c(N)nc32)[C@H](O)[C@@H]1OP(=O)([O-])O*

Synonyms: a guanine26/guanine27 in tRNA

MetaCyc Guanine26-Guanine27-in-tRNAs

Consumed in:
- S-Adenosyl-L-methionine + Guanine26-Guanine27-in-tRNAs <=> S-Adenosyl-homocysteine + H+ + tRNA-Containing-N2-Methylgua-26-Gua27 (rxn22836, EC 2.1.1.215)
- 4 S-Adenosyl-L-methionine + Guanine26-Guanine27-in-tRNAs <=> 4 S-Adenosyl-homocysteine + 4 H+ + tRNA-Containing-N2-DiMeGua-26-DiMeGua27 (rxn22840, EC 2.1.1.215)